Taltirelin hydrate (JP18)
KEGG drug D01925
Also called: Ceredist (TN)

[Properties]
Formula: C17H23N7O5. 4H2O
Exact mass: 477.2183
Mol weight: 477.47

[Efficacy]
Thyrotropin-releasing hormone receptor agonist

[Targets]
TRHR

[Pathways of the targets]
Calcium signaling pathway (hsa04020)
Neuroactive ligand-receptor interaction (hsa04080)

[Classification]
Therapeutic category of drugs in Japan > 1  Agents affecting nervous system and sensory organs > 11  Agents affecting central nervous system > 119  Miscellaneous > 1190  Miscellaneous
Target-based classification of drugs > G Protein-coupled receptors > Rhodopsin family > Thyrotropin-releasing hormone > TRHR
Drugs listed in the Japanese Pharmacopoeia > Chemicals
New drug approvals in Japan [br08318.html] > Drugs with new active ingredients
New drug approvals in the USA, Europe and Japan [br08328.html] > Approval dates by FDA, EMA and PMDA

[Comment]
Protirelin derivative
Therapeutic category: 1190
Product: D01925<JP>

[Cross-references]
CAS: 201677-75-0
PubChem: 7848987
LigandBox: D01925
